Pathway: 4-amino-4-deoxy-alpha-L-arabinose undecaprenyl phosphate biosynthesis
Organism: Salmonella dublin (strain CT_02021853)

Class: Glycolipid biosynthesis

Sub-pathway: 4-amino-4-deoxy-alpha-L-arabinose undecaprenyl phosphate from UDP-4-deoxy-4-formamido-beta-L-arabinose and undecaprenyl phosphate
Step 1 of 2: Undecaprenyl-phosphate 4-deoxy-4-formamido-L-arabinose transferase, gene arnC (SeD_A2642), UniProt B5FNT8, EC 2.4.2.53
  UDP-4-deoxy-4-formamido-beta-L-arabinose + di-trans,octa-cis-undecaprenyl phosphate = 4-deoxy-4-formamido-alpha-L-arabinopyranosyl di-trans,octa-cis-undecaprenyl phosphate + UDP [RHEA:27722]
  Location: Cell inner membrane; Multi-pass membrane protein
  Function: Catalyzes the transfer of 4-deoxy-4-formamido-L-arabinose from UDP to undecaprenyl phosphate. The modified arabinose is attached to lipid A and is required for resistance to polymyxin and cationic antimicrobial peptides.
  Evidence for the pathway: by sequence model
Step 2 of 2: Probable 4-deoxy-4-formamido-L-arabinose-phosphoundecaprenol deformylase ArnD, gene arnD (SeD_A2644), UniProt B5FNU0, EC 3.5.1.n3
  4-deoxy-4-formamido-alpha-L-arabinopyranosyl di-trans,octa-cis-undecaprenyl phosphate + H2O = 4-amino-4-deoxy-alpha-L-arabinopyranosyl di-trans,octa-cis-undecaprenyl phosphate + formate [RHEA:27734]
  Function: Catalyzes the deformylation of 4-deoxy-4-formamido-L-arabinose-phosphoundecaprenol to 4-amino-4-deoxy-L-arabinose-phosphoundecaprenol. The modified arabinose is attached to lipid A and is required for resistance to polymyxin and cationic antimicrobial peptides.
  Evidence for the pathway: by sequence model
